ATP:6-deoxy-6-sulfo-D-fructose 1-phosphotransferase
KEGG reaction R10970

[Equation]
ATP + 6-Deoxy-6-sulfo-D-fructose <=> ADP + 6-Deoxy-6-sulfo-D-fructose 1-phosphate

[Compounds]
ATP (C00002, C10H16N5O13P3)
ADP (C00008, C10H15N5O10P2)
6-Deoxy-6-sulfo-D-fructose (C20830, C6H12O8S)
6-Deoxy-6-sulfo-D-fructose 1-phosphate (C20831, C6H13O11PS)

[Substrate-product pairs]
ATP / ADP (RC00002)
6-Deoxy-6-sulfo-D-fructose / 6-Deoxy-6-sulfo-D-fructose 1-phosphate (RC00017)

[Pathways]
Sulfoquinovose metabolism (map00566)
Metabolic pathways (map01100)

[Modules]
Sulfoquinovose degradation, sulfoglycolytic Embden-Meyerhof pathway, beta-sulfoquinovose => (S)-DHPS (M01049)

[Enzymes]
sulfofructose kinase (EC 2.7.1.184)

[Orthologs]
sulfofructose kinase (yihV, K18478): E. coli yihV

[Cross-references]
RHEA: 40446
